MNXR109834: mandelamide hydrolase

Reaction: (R)-mandelate (MNXM1698) + NH4(+) (MNXM729302) = (R)-mandelamide (MNXM4205) + H2O (WATER)
Mass and charge balanced.
Compounds:
- (R)-mandelate (MNXM1698; chebi:32382), C8H7O3, charge -1, SMILES O=C([O-])[C@H](O)C1=CC=CC=C1
- NH4(+) (MNXM729302; chebi:28938), H4N, charge 1, SMILES [H][N+]([H])([H])[H]
- (R)-mandelamide (MNXM4205; chebi:17352), C8H9NO2, charge 0, SMILES NC(=O)[C@H](O)C1=CC=CC=C1
- H2O (WATER; mnx:WATER), H2O, charge 0, SMILES [H]O[H]
EC numbers: 3.5.1.86 (mandelamide amidase)

The same reaction in each source database:
- KEGG R05783 (mandelamide hydrolase): (R)-Mandelamide + H2O <=> (R)-Mandelate + Ammonia
- MetaCyc 3.5.1.86-RXN: H2O + (R)-mandelamide = ammonium + (R)-mandelate
- Rhea 22876: (R)-mandelamide + H2O = (R)-mandelate + NH4(+)
- ModelSEED rxn04033 (mandelamide hydrolase; Pseudomonas mandelamide hydrolase; R05783; mandelamide amidase): H2O + (R)-Mandelamide = NH3 + (R)-Mandelate
- ModelSEED rxn46197: H2O + (R)-Mandelamide = (R)-Mandelate + NH4+
